Mutation-activated TSHR to TSH-TG signaling pathway
KEGG network element N00797, Homo sapiens
Type: Variant

[Definition]
TSHB -> TSHR* -> GNAS -> ADCY -> cAMP -> PKA -> (TTF1,TTF2,PAX8,CREB) => TG

[Steps]
1) TSHB activates TSHR*.
2) TSHR* activates GNAS.
3) GNAS activates ADCY (ADCY1, ADCY2, ADCY3, ADCY4, ADCY5, ADCY6, ADCY7, ADCY8, ADCY9).
4) ADCY leads to cAMP (3', 5'-Cyclic AMP).
5) cAMP activates PKA (PRKACA+PRKACB+PRKACG).
6) PKA activates (TTF1,TTF2,PAX8,CREB) ((TTF1, TTF2, PAX8, (CREB3, CREB1, ATF2, ATF6B, CREB3L4, ATF4, CREB3L2, CREB3L3, CREB3L1, CREB5))).
7) (TTF1,TTF2,PAX8,CREB) induces expression of TG.

[Variants]
- 7253v2 (TSHR*)  TSHR activating mutation

[Metabolites]
- 3',5'-Cyclic AMP (C00575)

[Genes]
- TSHB; thyroid stimulating hormone subunit beta (GeneID 7252)
- TSHR; thyroid stimulating hormone receptor (GeneID 7253)
- GNAS; GNAS complex locus (GeneID 2778)
- ADCY1; adenylate cyclase 1 (GeneID 107)
- ADCY2; adenylate cyclase 2 (GeneID 108)
- ADCY3; adenylate cyclase 3 (GeneID 109)
- ADCY4; adenylate cyclase 4 (GeneID 196883)
- ADCY5; adenylate cyclase 5 (GeneID 111)
- ADCY6; adenylate cyclase 6 (GeneID 112)
- ADCY7; adenylate cyclase 7 (GeneID 113)
- ADCY8; adenylate cyclase 8 (GeneID 114)
- ADCY9; adenylate cyclase 9 (GeneID 115)
- PRKACA; protein kinase cAMP-activated catalytic subunit alpha (GeneID 5566)
- PRKACB; protein kinase cAMP-activated catalytic subunit beta (GeneID 5567)
- PRKACG; protein kinase cAMP-activated catalytic subunit gamma (GeneID 5568)
- TTF1; transcription termination factor 1 (GeneID 7270)
- TTF2; transcription termination factor 2 (GeneID 8458)
- PAX8; paired box 8 (GeneID 7849)
- CREB3; cAMP responsive element binding protein 3 (GeneID 10488)
- CREB1; cAMP responsive element binding protein 1 (GeneID 1385)
- ATF2; activating transcription factor 2 (GeneID 1386)
- ATF6B; activating transcription factor 6 beta (GeneID 1388)
- CREB3L4; cAMP responsive element binding protein 3 like 4 (GeneID 148327)
- ATF4; activating transcription factor 4 (GeneID 468)
- CREB3L2; cAMP responsive element binding protein 3 like 2 (GeneID 64764)
- CREB3L3; cAMP responsive element binding protein 3 like 3 (GeneID 84699)
- CREB3L1; cAMP responsive element binding protein 3 like 1 (GeneID 90993)
- CREB5; cAMP responsive element binding protein 5 (GeneID 9586)
- TG; thyroglobulin (GeneID 7038)

[Network maps]
- TRH-TSH-TH signaling (nt06322)

[Diseases]
- Congenital hyperthyroidism (H01269)

[References]
- Hebrant A et al. Genetic hyperthyroidism: hyperthyroidism due to activating TSHR mutations. Eur J Endocrinol 164:1-9 (2011) doi:10.1530/EJE-10-0775
- Cho WK et al. Nonautoimmune congenital hyperthyroidism due to p.Asp633Glu mutation in the TSHR gene. Ann Pediatr Endocrinol Metab 23:235-239 (2018) doi:10.6065/apem.2018.23.4.235
- Paschke R. Constitutively activating TSH receptor mutations as the cause of toxic thyroid adenoma, multinodular toxic goiter and autosomal dominant non autoimmune hyperthyroidism. Exp Clin Endocrinol Diabetes 104 Suppl 4:129-32 (1996) PMID:8981020
